A biochemical reaction

Equation:
Oxygen + 2 Sulochrin <=> 2 (-)-Bisdechlorogeodin + 2 H2O

Compounds:
* H2O (C00001, H2O)
* Oxygen (C00007, O2)
* Sulochrin (C00495, C17H16O7)
* (-)-Bisdechlorogeodin (C03040, C17H14O7)

Substrate-product pairs:
* Sulochrin / (-)-Bisdechlorogeodin (RC02323)

Name of this reaction: sulochrin:oxygen oxidoreductase (cyclizing, (-)-specific)
KEGG reaction R00061

Enzymes:
* sulochrin oxidase [(-)-bisdechlorogeodin-forming] (EC 1.21.3.5)

Cross-references:
* RHEA: 22619
